Molecular mechanisms in Carney complex (CNC) and McCune-Albright syndrome (MAS): Receptor activation (ligand binding) makes GsA to exchange GDP to GTP, GsA is then freed from the BetaG dimer and activates adenyl cyclase (AC)
Carney Complex and McCune Albright Syndrome: An overview of clinical manifestations and human molecular genetics. Paraskevi Salpea, et al. Mol Cell Endocrinol. ;386(0):85-91. PMC3943598, F1

Molecular mechanisms in Carney complex (CNC) and McCune-Albright syndrome (MAS): Receptor activation (ligand binding) makes Gsα to exchange GDP to GTP, Gsα is then freed from the β-γ dimer and activates adenyl cyclase (AC). Under normal conditions intrinsic turn off takes place through GTP-to-GDP exchange and Gsα gets inactivated. In McCune-Albright syndrome patients, GNAS mutations inhibit Gsa intrinsic turn off and leads to constant Gsa and AC activation. Activated AC produces cAMP, cAMP causes dissociation of the inactive protein kinase A (PKA) tetramer and then the catalytic subunits are freed to mediate serine-threonine phosphorylation of target molecules, including CREB. Phosphorylated CREB and other downstream targets will activate the interacting pathways that control metabolism, growth or proliferation. PRKAR1A inactivating mutations in Carney complex patients will result in less binding of the catalytic to the regulatory subunits and excessive cAMP signaling. PDE8B and PDE11A mutations in patients with adrenal hyperplasias lead to less cAMP degradation and to excess cAMP signaling. Downstream effects of the excessive cAMP/PKA signaling in Carney complex patients include higher CREB phosphorylation, possible MAPK and Rb/E2F pathway activation among others, SMAD3 inactivation, and increased β-catenin nuclear localization (activation of the Wnt pathway) at least in adrenal lesions of patients with Carney complex.

Automatic matches of the figure's words to Homo sapiens gene names (unchecked): GNAS, SMAD3, GAK, CTNNB1
